A compound

[Properties]
- Formula: C3FeN3
- Exact mass: 133.9442
- Mol weight: 133.8972

Name of this compound: Fe(CN)3
KEGG compound C12217
Also called: Ferric cyanide; Iron cyanide (Fe(CN)3)

[Cross-references]
- CAS: 5683-74-9
- PubChem: 14362
- ChEBI: 31595
- NIKKAJI: J2.781.602I
